CD21-CD23 ligand receptor pair modulates IgE production (Human)
GO-CAM causal activity model. Organism: Homo sapiens.

Activities:
1. receptor ligand activity, enabled by CR2 [direct assay: PMID 1386409]
   input: FCER2 [PMID 1386409]
   occurs in: plasma membrane [PMID 1383329]
   part of: immunoglobulin production [PMID 1386409]
   directly positively regulates (+) step 2 (FCER2 low-affinity IgE receptor activity) [direct assay: PMID 1386409]
2. low-affinity IgE receptor activity, enabled by FCER2 [direct assay: PMID 7544003]
   occurs in: plasma membrane [PMID 7544003]
   part of: Fc-epsilon receptor signaling pathway (part of immunoglobulin production) [GO_REF:0000108]

Gene products: CR2, FCER2